# two-component system, LytTR family, response regulator
KEGG ortholog K02477

[Functional classification]
  KEGG Orthology (KO) > Brite Hierarchies > Protein families: signaling and cellular processes > Two-component system
  Two-component system > LytTR family > Unclassified

[Cross-references]
  COG: COG3279
  GO: 0000156
